Text mining of the figure suggests these Homo sapiens genes: TLR2, TLR4, MYD88, BAX, IRAK4, MTOR, STAT3

Caption: Argon’s molecular mechanism. Argon is able to specifically activated toll-like receptors 2 and 4, mediating intracellular signaling via IRAK4 and ERK1/2 (and to some amount p38) and inhibiting the heat shock response (HSP-70, -90 and HO-1) or activating the PI3K/mTOR pathway. Mitochrondrial signaling includes Bcl-2, Bcl-X and BAX expression, while ROS is reduced and mitochondrial membrane potential remains constant. These intracellular proteins lead to a differential activation or suppression of transcription factors, thus inducing or inhibiting effector genes and proteins (e.g., IL-8). OGD = oxygen-glucose deprivation, LPS = lipopolysaccharide, tMCAO = transient mid cerebral artery occlusion, IRI = ischemia and reperfusion injury, SAH = subarachnoid hemorrhage, NMDA-R = N-methyl d-aspartate receptor, TLR = toll-like receptor, TRIF = TIR-domain-containing adapter-inducing interferon-β, MyD88 = myeloid differentiation primary response gene 88, IRAK4 = interleukin-1 receptor-associated kinase 4, PI3K = phosphoinositide 3-kinase, AKT = protein kinase B, m-TOR = mechanistic Target of Rapamycin, MKK = mitogen-activated protein kinases, ERK = extracellular signal regulated kinase, JNK = c-Jun N-terminal kinase, BAX/BCL-2/BCL-X = apoptotic genes, ROS = reactive oxygen species, ΔΨm = mitochondrial membrane potential, HSP = heat shock protein, HO-1 = heme-oxygenase-1, Nrf2 = Nuclear factor (erythroid-derived 2)-like 2, STAT = signal transducer and activator of transcription, HIF-1α = hypoxia inducible factor 1α, NF-κB = nuclear factor κB.
Paper: The Molecular Pathway of Argon-Mediated Neuroprotection. Felix Ulbrich, et al. Int J Mol Sci. 2016 Nov;17(11):1816. PMC5133817, F1
Pathway figure: Argon’s molecular mechanism
